Organism: Homo sapiens

Regulation collected from pathway and interaction resources:
1. [this gene product] ([this gene product]) activates [this gene product] [HINT, HPRD, HPRD-phos, NetPath, PhosphoSite, SIGNOR, dbPTM, iPTMnet, phosphoELM; PMID 36949045, 9794236, 18669648, 18691976, 18707149, 19651622, 16094384, 17192257, 9058199, 11071635, 15951569, 17081983, 18083107, 18088087, 19369195, 19534553]
2. CSK (Tyrosine-protein kinase CSK) inhibits [this gene product] [HPRD, NCI-PID, PhosphoNetworks, PhosphoPoint, PhosphoSite, Wang, dbPTM, iPTMnet, phosphoELM; PMID 16439366, 12640114, 35041461, 7690925, 11489946, 14967142, 16537894, 15592455, 18083107, 18691976, 19369195]
3. SLA (Src-like-adapter) inhibits [this gene product] [NCI-PID, Wang; PMID 10779329, 11074000, 16537894, 1696179, 18193084, 18799748, 2415973, 7477410, 7730365, 9425276, 9742401]
4. EGFR (Epidermal growth factor receptor) acts on [this gene product] [HINT, PhosphoPoint, SPIKE; PMID 15657067, 22973453, 23866081, 17145710]
5. PDGFRB (Platelet-derived growth factor receptor beta) acts on [this gene product] [ELM, HPRD, PhosphoPoint, Wang; PMID 12706723, 7685273, 7687537, 7730365]
6. S1PR1 (Sphingosine 1-phosphate receptor 1) activates [this gene product] [NCI-PID, Wang; PMID 11230698, 11709084, 11726541, 17349748]
7. PTPRE (Receptor-type tyrosine-protein phosphatase epsilon) activates [this gene product] [DEPOD, HPRD, Wang; PMID 14980517, 15588985]
8. RPL10 (Large ribosomal subunit protein uL16) inhibits [this gene product] [DOMINO, HINT, HPRD, Lit-BM-17, SIGNOR; PMID 12138090, 16741966]
9. AXL (Tyrosine-protein kinase receptor UFO) activates [this gene product] [PhosphoSite, SIGNOR; PMID 33941853]
10. CSF1R (Macrophage colony-stimulating factor 1 receptor) acts on [this gene product] [HPRD, PhosphoPoint, Wang; PMID 7681396]
11. EPHA2 (Ephrin type-A receptor 2) activates [this gene product] [PhosphoSite, REACH, SIGNOR, Sparser; PMID 33941853]
12. FLT1 (Vascular endothelial growth factor receptor 1) acts on [this gene product] [HPRD, PhosphoPoint; PMID 12509223]
13. GNAI2 (Guanine nucleotide-binding protein G(i) subunit alpha-2) activates [this gene product] [NCI-PID, Wang; PMID 11160627]
14. IL6ST (Interleukin-6 receptor subunit beta) activates [this gene product] [SIGNOR; PMID 31296870]
15. JAK2 (Tyrosine-protein kinase JAK2) acts on [this gene product] [HPRD, PhosphoPoint; PMID 8702385]
16. KIT (Mast/stem cell growth factor receptor Kit) acts on [this gene product] [CancerCellMap, Cui2007, HINT, HPRD, NetPath, PhosphoPoint, SPIKE, Wang; PMID 11071635]
17. MST1R (Macrophage-stimulating protein receptor) acts on [this gene product] [HPRD, PhosphoPoint; PMID 8918464]
18. PTPN13 (Tyrosine-protein phosphatase non-receptor type 13) activates [this gene product] [NCI-PID, Wang; PMID 11983165]
19. TYRO3 (Tyrosine-protein kinase receptor TYRO3) acts on [this gene product] [HPRD, PhosphoPoint; PMID 7537495]
20. Signalling regulators without a cited paper, each activates [this gene product]: CRIPTO, EFNB1, EPHB1, EPHB2, FZD2, FZD3, FZD6, GNB1, GNG2, GPC1, HSPB1, PDGFB, PDGFD, WNT11, WNT4, WNT5A, WNT6 [Wang]; PTK2B [NCI-PID, Wang]
21. Signalling regulators without a cited paper, each acts on [this gene product]: FYN [PhosphoPoint]
22. Signalling regulators without a cited paper, each inhibits [this gene product]: GNAI1, GNAI3, GNAO1, GNAZ, RGS1 [Wang]
23. FOXP3 (Forkhead box protein P3) regulates transcription of [this gene product] [HTRIdb; PMID 20554955]
24. NANOG (Homeobox protein NANOG) induces transcription of [this gene product] [NTNU.Curated, TRRUST, DoRothEA confidence D; PMID 22378194]
25. hsa-miR-17-5p targets the mRNA of [this gene product] [miRTarBase; PMID 19734348, 25561420]
26. hsa-miR-145 targets the mRNA of [this gene product] [miRTarBase; PMID 20098684]
27. hsa-miR-519a-3p targets the mRNA of [this gene product] [miRTarBase; PMID 21274007]
28. Small molecules without a cited paper, each acts on [this gene product]: 10113978, 11167602, 123631, 176870, 20279, 208908, 216239, 24821094, 24826799, 25102847, 3062316, 3081361, 4212, 42611257, 5291, 5329102, 6450551, 9823820, 9829523, 9911830, 9915743, 9931954 [CancerDrugsDB]
29. Phosphorylation at Tyr32 by [this gene product] [KEA; PMID 9058199]
30. Phosphorylation at Tyr426 by [this gene product] [HPRD, KEA, PhosphoSite, SIGNOR, phosphoELM; PMID 18669648, 18691976, 18707149, 19651622, 9794236, 16094384, 17192257]; AXL [PhosphoSite, SIGNOR; PMID 33941853]; EPHA2 [PhosphoSite, REACH, SIGNOR, Sparser; PMID 33941853]
31. Phosphorylation at Tyr521 by CSK [KEA; PMID 16439366]
32. Phosphorylation at Tyr537 by CSK [HPRD, PhosphoNetworks, PhosphoSite, dbPTM, phosphoELM; PMID 15592455, 18083107, 18691976, 19369195]
33. Binding partners, no direction known: ADAM15 [DOMINO, HPRD, SPIKE; PMID 16374509]; FXR2 [HuRI, IntAct; PMID 25416956, 32296183]; KHDRBS1 [HINT, Lit-BM-17; PMID 15190072, 22745667]; SOCS3 [HuRI, IntAct; PMID 25416956, 32296183]; SPRR2A [Lit-BM-17, SPIKE; PMID 18155796]; SSBP3 [HuRI, IntAct; PMID 25416956, 32296183]; THAP1 [HuRI, IntAct; PMID 25416956, 32296183]; TRAF2 [HuRI, IntAct; PMID 25416956, 32296183]; TRAF6 [HuRI, IntAct; PMID 25416956, 32296183]; ZBTB8A [HuRI, IntAct; PMID 25416956, 32296183]

Intercellular roles and location: intracellular, plasma membrane, receptor
SIGNOR pathways: LIF in PDAC; YAP/TAZ regulation
NetPath pathways: Alpha6 Beta4 Integrin; Fibroblast growth factor-1 (FGF1); Gastrin; Interleukin-11 (IL-11); Kit Receptor; Thymic stromal lymphopoietin (TSLP); Wnt

Target: YES1
Identifier: P07947
Protein name: Tyrosine-protein kinase Yes